Reaction catalysed:
- a flavanone + reduced [NADPH--hemoprotein reductase] + O2 = a flavone + oxidized [NADPH--hemoprotein reductase] + 2 H2O + H(+)
Rhea reactions: a flavanone + reduced [NADPH--hemoprotein reductase] + O2 = a flavone + oxidized [NADPH--hemoprotein reductase] + 2 H2O + H(+) (RHEA:57680)
Cofactors recorded on its proteins: heme (3)
Pathways recorded on its proteins:
- Secondary metabolite biosynthesis; flavonoid biosynthesis (3)

Swiss-Prot proteins (3 in 3 organisms):
- Gerbera hybrida (Daisy): CYP93B2 (Q9XGT9)
- Glycine max (Soybean) (Glycine hispida): CYP93B16 (E9KBR8)
- Oryza sativa subsp. japonica (Rice): CYP93G1 (Q0JFI2)

This is EC 1.14.19.76, flavone synthase II.
Other names: CYP93B16; CYP93G1
Class: Oxidoreductases (EC 1.-.-.-) > Acting on paired donors, with incorporation or reduction of molecular oxygen. The oxygen incorporated need not be derived from O2 (EC 1.14.-.-) > With oxidation of a pair of donors resulting in the reduction of molecular oxygen to two molecules of water (EC 1.14.19.-)
Comments:
- A cytochrome P450 (heme-thiolate) protein found in plants.
- The rice enzyme channels flavanones to the biosynthesis of tricin O-linked conjugates. cf. EC 1.14.20.5.
